Reaction: elongation factor 2 (MNXM11483) + ATP (MNXM3) = phosphorylated elongation-factor 2 (MNXM17484) + ADP (MNXM40333)
Not balanced or not checked.
Compounds:
- elongation factor 2 (MNXM11483; metacycM:Elongation-factor-2)
- ATP (MNXM3; chebi:30616), C10H12N5O13P3, charge -4, SMILES NC1=NC=NC2=C1N=CN2[C@@H]1O[C@H](COP(=O)([O-])OP(=O)([O-])OP(=O)([O-])[O-])[C@@H](O)[C@H]1O
- phosphorylated elongation-factor 2 (MNXM17484; metacycM:Elongation-factor-2-P)
- ADP (MNXM40333; chebi:456216), C10H12N5O10P2, charge -3, SMILES NC1=NC=NC2=C1N=CN2[C@@H]1O[C@H](COP(=O)([O-])OP(=O)([O-])[O-])[C@@H](O)[C@H]1O

The same reaction in each source database:
- MetaCyc: ATP + elongation factor 2 = ADP + phosphorylated elongation-factor 2
- ModelSEED: ATP + Elongation-factor-2 = ADP + Elongation-factor-2-P

Names: Ca/CaM-kinase III; 2.7.11.20-RXN.c; ATP:[elongation factor 2] phosphotransferase; CaM kinase III; EF2K; STK19; calmodulin-dependent protein kinase III; eEF2 kinase; eEF2K; elongation factor 2 kinase; [elongation factor 2] kinase
EC numbers: 2.7.11.20 ([elongation factor 2] kinase)
Source identifiers: MetaCyc 2.7.11.20-RXN, ModelSEED rxn17688
MetaNetX MNXR115196
